Metabolic pathway map illustrating high-value bioactive ingredients for food, agricultural feed materials, human health, and well-being products, provided by Corynebacterium glutamicum cell factories
Advances in metabolic engineering of Corynebacterium glutamicum to produce high-value active ingredients for food, feed, human health, and well-being. Sabrina Wolf, et al. Essays Biochem. 2021 Jul;65(2):197-212. PMC8313993, F1

Candidate Homo sapiens genes, from OCR of the figure and alias matching: STS, MIF, KLHL27, PROC
